# Fyn
Organism: Mus musculus
Protein name: Tyrosine-protein kinase Fyn

Ligands in cell-cell communication lists:
Bmp8b (Bone morphogenetic protein 8B): listed by Ding 2016
Ctnnb1 (Catenin beta-1): listed by Ding 2016
Fasl: listed by Ding 2016
Npvf (Pro-FMRFamide-related neuropeptide VF): listed by Ding 2016